Bazzani2012 - Genome scale networks of P.falciparum and human hepatocyte (BioModels MODEL1206070000) (part 7 of 9)

Organism: Homo sapiens; Plasmodium falciparum
Publication: PMID 22937810
Annotated as: GO:0040008

Bazzani2012 - Genome scale networks of P.falciparum and human hepatocyte
This model is described in the article:
Network-based assessment of the selectivity of metabolic drug targets in Plasmodium falciparum with respect to human liver metabolism.
Bazzani S, Hoppe A, Holzhütter HG.
BMC Syst Biol. 2012 Aug 31;6(1):118. PMID: 2937810
Abstract:
ABSTRACT:
BACKGROUND: The search for new drug targets for antibiotics against Plasmodium falciparum, a major cause of human deaths, is a pressing scientific issue, as multiple resistance strains spread rapidly. Metabolic network-based analyses may help to identify those parasite's essential enzymes whose homologous counterparts in the human host cells are either absent, non-essential or relatively less essential. RESULTS:
Using the well-curated metabolic networks PlasmoNet of the parasite Plasmodium falciparum and HepatoNet1 of the human hepatocyte, the selectivity of 48 experimental antimalarial drug targets was analyzed. Applying in silico gene deletions, 24 of these drug targets were found to be perfectly selective, in that they were essential for the parasite but non-essential for the human cell. The selectivity of a subset of enzymes, that were essential in both models, was evaluated with the reduced fitness concept. It was, then, possible to quantify the reduction in functional fitness of the two networks under the progressive inhibition of the same enzymatic activity. Overall, this in silico analysis provided a selectivity ranking that was in line with numerous in vivo and in vitro observations. CONCLUSIONS:
Genome-scale models can be useful to depict and quantify the effects of enzymatic inhibitions on the impaired production of biomass components. From the perspective of a host-pathogen metabolic interaction, an estimation of the drug targets-induced consequences can be beneficial for the development of a selective anti-parasitic drug.

621. R03024_c: 4-Nitrophenyl phosphate [cytosol] + H2O [cytosol] <=> Orthophosphate [cytosol] + 4-Nitrophenol [cytosol]
622. R03027_c: (R)-3-Hydroxybutanoyl-CoA [cytosol] <=> Crotonoyl-CoA + H2O [cytosol]
623. R03035_c: Pantetheine 4'-phosphate + ATP [cytosol] <=> Pyrophosphate [cytosol] + Dephospho-CoA [cytosol]
624. R03038_a: ATP [apicoplast] + tRNA(Ala) [apicoplast] + L-Alanine [apicoplast] <=> AMP [apicoplast] + L-Alanyl-tRNA [apicoplast] + Pyrophosphate [apicoplast]
625. R03038_c: ATP [cytosol] + tRNA(Ala) [cytosol] + L-Alanine [cytosol] <=> Pyrophosphate [cytosol] + AMP [cytosol] + L-Alanyl-tRNA [cytosol]
626. R03038_m: tRNA(Ala) [mitochondrion] + L-Alanine [mitochondrion] + ATP [mitochondrion] <=> Pyrophosphate [mitochondrion] + AMP [mitochondrion] + L-Alanyl-tRNA [mitochondrion]
627. R03066_c: 2-Amino-4-hydroxy-6-hydroxymethyl-7,8-dihydropteridine + 4-Aminobenzoate [cytosol] <=> H2O [cytosol] + Dihydropteroate
628. R03067_c: 2-Amino-7,8-dihydro-4-hydroxy-6-(diphosphooxymethyl)pteridine + 4-Aminobenzoate [cytosol] <=> Pyrophosphate [cytosol] + Dihydropteroate
629. R03083_c: 2-Dehydro-3-deoxy-D-arabino-heptonate 7-phosphate <=> Orthophosphate [cytosol] + 3-Dehydroquinate
630. R03084_c: 3-Dehydroquinate <=> 3-Dehydroshikimate + H2O [cytosol]
631. R03146_c: 2 Ferricytochrome b1 + Formate [cytosol] <=> 2 Ferrocytochrome b1 + 2 H+ [cytosol] + CO2 [cytosol]
632. R03157_c: 3-Hydroxypropionyl-CoA + Orthophosphate [cytosol] + ADP [cytosol] <=> ATP [cytosol] + CoA [cytosol] + 3-Hydroxypropanoate
633. R03158_c: CoA [cytosol] + 3-Hydroxypropanoate <=> 3-Hydroxypropionyl-CoA + H2O [cytosol]
634. R03165_a: Hydroxymethylbilane [apicoplast] <=> Uroporphyrinogen III + H2O [apicoplast]
635. R03167_a: 2 Glutathione [apicoplast] + Lipid hydroperoxide [apicoplast] <=> Lipid [apicoplast] + Glutathione disulfide [apicoplast] + 2 H2O [apicoplast]
636. R03167_m: Lipid hydroperoxide [mitochondrion] + 2 Glutathione [mitochondrion] <=> Glutathione disulfide [mitochondrion] + Lipid [mitochondrion] + 2 H2O [mitochondrion]
637. R03174_m: Enzyme N6-(dihydrolipoyl)lysine [mitochondrion] + (S)-2-Methylbutanoyl-CoA [mitochondrion] <=> CoA [mitochondrion] + [Dihydrolipoyllysine-residue (2-methylpropanoyl)transferase]S-(2-methylbutanoyl)dihydrolipoyllysine
638. R03197_a: Uroporphyrinogen III <=> 4 CO2 [apicoplast] + Coproporphyrinogen III [apicoplast]
639. R03220_a: Oxygen [apicoplast] + Coproporphyrinogen III [apicoplast] <=> 2 CO2 [apicoplast] + Protoporphyrinogen IX [apicoplast] + 2 H2O [apicoplast]
640. R03222_m: 2 Protoporphyrinogen IX [mitochondrion] + 3 Oxygen [mitochondrion] <=> 2 Protoporphyrin + 6 H2O [mitochondrion]
641. R03223_c: 2-Methyl-4-amino-5-hydroxymethylpyrimidine diphosphate + 4-Methyl-5-(2-phosphoethyl)-thiazole [cytosol] <=> Pyrophosphate [cytosol] + Thiamin monophosphate
642. R03234_a: Sorbitol 6-phosphate + NADP+ [apicoplast] <=> H+ [apicoplast] + NADPH [apicoplast] + Sorbose 1-phosphate
643. R03236_c: ATP [cytosol] + D-Tagatose 6-phosphate <=> D-Tagatose 1,6-bisphosphate + ADP [cytosol]
644. R03237_c: CTP [cytosol] + D-Tagatose 6-phosphate <=> D-Tagatose 1,6-bisphosphate + CDP [cytosol]
645. R03238_c: UTP [cytosol] + D-Tagatose 6-phosphate <=> UDP [cytosol] + D-Tagatose 1,6-bisphosphate
646. R03239_c: ITP [cytosol] + D-Tagatose 6-phosphate <=> D-Tagatose 1,6-bisphosphate + IDP [cytosol]
647. R03269_c: (R)-4'-Phosphopantothenoyl-L-cysteine <=> Pantetheine 4'-phosphate + CO2 [cytosol]
648. R03270_a: 2-(alpha-Hydroxyethyl)thiamine diphosphate + Enzyme N6-(lipoyl)lysine [apicoplast] <=> Thiamin diphosphate [apicoplast] + [Dihydrolipoyllysine-residue acetyltransferase]S-acetyldihydrolipoyllysine [apicoplast]
649. R03284_c: Glycine [cytosol] + 4-Trimethylammoniobutanal <=> 3-Hydroxy-N6,N6,N6-trimethyl-L-lysine
650. R03291_c: NAD+ [cytosol] + trans-4-Hydroxy-L-proline <=> H+ [cytosol] + NADH [cytosol] + L-1-Pyrroline-3-hydroxy-5-carboxylate
651. R03293_c: trans-4-Hydroxy-L-proline + NADP+ [cytosol] <=> NADPH [cytosol] + H+ [cytosol] + L-1-Pyrroline-3-hydroxy-5-carboxylate
652. R03316_m: Enzyme N6-(lipoyl)lysine [mitochondrion] + 3-Carboxy-1-hydroxypropyl-ThPP <=> Thiamin diphosphate [mitochondrion] + [Dihydrolipoyllysine-residue succinyltransferase]S-succinyldihydrolipoyllysine
653. R03332_c: 1-Phosphatidyl-D-myo-inositol [cytosol] + H2O [cytosol] <=> 1,2-Diacyl-sn-glycerol [cytosol] + Inositol 1-phosphate
654. R03347_c: ADP [cytosol] + Nicotinate D-ribonucleotide <=> ATP [cytosol] + Nicotinate D-ribonucleoside
655. R03361_c: 1-Phosphatidyl-D-myo-inositol [cytosol] + ATP [cytosol] <=> ADP [cytosol] + 1-Phosphatidyl-1D-myo-inositol 4-phosphate
656. R03362_c: 1-Phosphatidyl-D-myo-inositol [cytosol] + ATP [cytosol] <=> 1-Phosphatidyl-1D-myo-inositol 3-phosphate + ADP [cytosol]
657. R03393_c: H2O [cytosol] + 1D-myo-Inositol 1,4-bisphosphate <=> Orthophosphate [cytosol] + myo-Inositol 4-phosphate
658. R03394_c: D-myo-Inositol 1,4,5-trisphosphate + H2O [cytosol] <=> Orthophosphate [cytosol] + 1D-myo-Inositol 1,4-bisphosphate
659. R03409_c: H2O [cytosol] + Guanosine 3'-diphosphate 5'-triphosphate <=> Guanosine 3',5'-bis(diphosphate) + Orthophosphate [cytosol]
660. R03416_a: 1-Acyl-sn-glycero-3-phosphoethanolamine [apicoplast] + H2O [apicoplast] <=> sn-glycero-3-Phosphoethanolamine [apicoplast] + Fatty acid [apicoplast]
661. R03416_c: H2O [cytosol] + 1-Acyl-sn-glycero-3-phosphoethanolamine [cytosol] <=> Fatty acid [cytosol] + sn-glycero-3-Phosphoethanolamine [cytosol]
662. R03425_c: Glycine [cytosol] + Protein N6-(lipoyl)lysine [cytosol] <=> S-Aminomethyldihydrolipoylprotein [cytosol] + CO2 [cytosol]
663. R03435_c: H2O [cytosol] + 1-Phosphatidyl-D-myo-inositol 4,5-bisphosphate <=> 1,2-Diacyl-sn-glycerol [cytosol] + D-myo-Inositol 1,4,5-trisphosphate
664. R03460_c: Shikimate 3-phosphate + Phosphoenolpyruvate [cytosol] <=> 5-O-(1-Carboxyvinyl)-3-phosphoshikimate + Orthophosphate [cytosol]
665. R03469_c: ATP [cytosol] + 1-Phosphatidyl-1D-myo-inositol 4-phosphate <=> 1-Phosphatidyl-D-myo-inositol 4,5-bisphosphate + ADP [cytosol]
666. R03471_c: ATP [cytosol] + 4-Amino-5-hydroxymethyl-2-methylpyrimidine [cytosol] <=> 4-Amino-2-methyl-5-phosphomethylpyrimidine + ADP [cytosol]
667. R03482_c: H2O [cytosol] + N-Acetyl-D-glucosaminylphosphatidylinositol <=> 6-(alpha-D-Glucosaminyl)-1-phosphatidyl-1D-myo-inositol [cytosol] + Acetate
668. R03503_c: 2-Amino-4-hydroxy-6-hydroxymethyl-7,8-dihydropteridine + ATP [cytosol] <=> AMP [cytosol] + 2-Amino-7,8-dihydro-4-hydroxy-6-(diphosphooxymethyl)pteridine
669. R03504_c: 2-Amino-4-hydroxy-6-(D-erythro-1,2,3-trihydroxypropyl)-7,8-dihydropteridine <=> 2-Amino-4-hydroxy-6-hydroxymethyl-7,8-dihydropteridine + Glycolaldehyde
670. R03530_c: dIDP [cytosol] + ATP [cytosol] <=> dITP [cytosol] + ADP [cytosol]
671. R03530_m: ATP [mitochondrion] + dIDP [mitochondrion] <=> dITP [mitochondrion] + ADP [mitochondrion]
672. R03540_c: Maleic acid + NH3 [cytosol] <=> H2O [cytosol] + Maleamate
673. R03544_a: NADH [apicoplast] + H+ [apicoplast] + Butanal <=> 1-Butanol + NAD+ [apicoplast]
674. R03545_a: H+ [apicoplast] + NADPH [apicoplast] + Butanal <=> 1-Butanol + NADP+ [apicoplast]
675. R03552_c: Acetyl-CoA [cytosol] + Histone-L-lysine [cytosol] <=> CoA [cytosol] + Acetylhistone
676. R03595_c: ATP [cytosol] + H2O [cytosol] + Selenide <=> AMP [cytosol] + Orthophosphate [cytosol] + Selenophosphate
677. R03646_a: tRNA(Arg) [apicoplast] + ATP [apicoplast] + L-Arginine [apicoplast] <=> L-Arginyl-tRNA(Arg) [apicoplast] + AMP [apicoplast] + Pyrophosphate [apicoplast]
678. R03646_c: tRNA(Arg) [cytosol] + L-Arginine [cytosol] + ATP [cytosol] <=> Pyrophosphate [cytosol] + AMP [cytosol] + L-Arginyl-tRNA(Arg) [cytosol]
679. R03646_m: tRNA(Arg) [mitochondrion] + L-Arginine [mitochondrion] + ATP [mitochondrion] <=> Pyrophosphate [mitochondrion] + AMP [mitochondrion] + L-Arginyl-tRNA(Arg) [mitochondrion]
680. R03648_a: L-Asparagine [apicoplast] + ATP [apicoplast] + tRNA(Asn) [apicoplast] <=> AMP [apicoplast] + Pyrophosphate [apicoplast] + L-Asparaginyl-tRNA(Asn) [apicoplast]
681. R03648_c: ATP [cytosol] + L-Asparagine [cytosol] + tRNA(Asn) [cytosol] <=> L-Asparaginyl-tRNA(Asn) [cytosol] + Pyrophosphate [cytosol] + AMP [cytosol]
682. R03648_m: tRNA(Asn) [mitochondrion] + ATP [mitochondrion] + L-Asparagine [mitochondrion] <=> Pyrophosphate [mitochondrion] + AMP [mitochondrion] + L-Asparaginyl-tRNA(Asn) [mitochondrion]
683. R03650_a: tRNA(Cys) [apicoplast] + L-Cysteine [apicoplast] + ATP [apicoplast] <=> L-Cysteinyl-tRNA(Cys) [apicoplast] + AMP [apicoplast] + Pyrophosphate [apicoplast]
684. R03650_c: tRNA(Cys) [cytosol] + ATP [cytosol] + L-Cysteine [cytosol] <=> Pyrophosphate [cytosol] + AMP [cytosol] + L-Cysteinyl-tRNA(Cys) [cytosol]
685. R03650_m: ATP [mitochondrion] + L-Cysteine [mitochondrion] + tRNA(Cys) [mitochondrion] <=> Pyrophosphate [mitochondrion] + AMP [mitochondrion] + L-Cysteinyl-tRNA(Cys) [mitochondrion]
686. R03651_c: tRNA(Gln) [cytosol] + ATP [cytosol] + L-Glutamate [cytosol] <=> L-Glutamyl-tRNA(Gln) [cytosol] + Pyrophosphate [cytosol] + AMP [cytosol]
687. R03652_a: tRNA(Gln) [apicoplast] + L-Glutamine [apicoplast] + ATP [apicoplast] <=> AMP [apicoplast] + Pyrophosphate [apicoplast] + Glutaminyl-tRNA [apicoplast]
688. R03652_c: L-Glutamine [cytosol] + tRNA(Gln) [cytosol] + ATP [cytosol] <=> Pyrophosphate [cytosol] + AMP [cytosol] + Glutaminyl-tRNA [cytosol]
689. R03652_m: ATP [mitochondrion] + L-Glutamine [mitochondrion] + tRNA(Gln) [mitochondrion] <=> Pyrophosphate [mitochondrion] + AMP [mitochondrion] + Glutaminyl-tRNA [mitochondrion]
690. R03654_a: tRNA(Gly) [apicoplast] + Glycine [apicoplast] + ATP [apicoplast] <=> AMP [apicoplast] + Glycyl-tRNA(Gly) [apicoplast] + Pyrophosphate [apicoplast]
691. R03654_c: Glycine [cytosol] + ATP [cytosol] + tRNA(Gly) [cytosol] <=> Pyrophosphate [cytosol] + AMP [cytosol] + Glycyl-tRNA(Gly) [cytosol]
692. R03654_m: tRNA(Gly) [mitochondrion] + Glycine [mitochondrion] + ATP [mitochondrion] <=> Glycyl-tRNA(Gly) [mitochondrion] + Pyrophosphate [mitochondrion] + AMP [mitochondrion]
693. R03655_a: L-Histidine [apicoplast] + ATP [apicoplast] + tRNA(His) [apicoplast] <=> AMP [apicoplast] + Pyrophosphate [apicoplast] + L-Histidyl-tRNA(His) [apicoplast]
694. R03655_c: ATP [cytosol] + L-Histidine [cytosol] + tRNA(His) [cytosol] <=> Pyrophosphate [cytosol] + AMP [cytosol] + L-Histidyl-tRNA(His) [cytosol]
695. R03655_m: L-Histidine [mitochondrion] + ATP [mitochondrion] + tRNA(His) [mitochondrion] <=> Pyrophosphate [mitochondrion] + AMP [mitochondrion] + L-Histidyl-tRNA(His) [mitochondrion]
696. R03656_a: tRNA(Ile) [apicoplast] + ATP [apicoplast] + L-Isoleucine [apicoplast] <=> AMP [apicoplast] + Pyrophosphate [apicoplast] + L-Isoleucyl-tRNA(Ile) [apicoplast]
697. R03656_c: tRNA(Ile) [cytosol] + ATP [cytosol] + L-Isoleucine [cytosol] <=> L-Isoleucyl-tRNA(Ile) [cytosol] + Pyrophosphate [cytosol] + AMP [cytosol]
698. R03656_m: ATP [mitochondrion] + L-Isoleucine [mitochondrion] + tRNA(Ile) [mitochondrion] <=> Pyrophosphate [mitochondrion] + L-Isoleucyl-tRNA(Ile) [mitochondrion] + AMP [mitochondrion]
699. R03657_a: tRNA(Leu) [apicoplast] + ATP [apicoplast] + L-Leucine [apicoplast] <=> AMP [apicoplast] + Pyrophosphate [apicoplast] + L-Leucyl-tRNA [apicoplast]
700. R03657_c: ATP [cytosol] + L-Leucine [cytosol] + tRNA(Leu) [cytosol] <=> Pyrophosphate [cytosol] + AMP [cytosol] + L-Leucyl-tRNA [cytosol]
701. R03657_m: tRNA(Leu) [mitochondrion] + ATP [mitochondrion] + L-Leucine [mitochondrion] <=> Pyrophosphate [mitochondrion] + AMP [mitochondrion] + L-Leucyl-tRNA [mitochondrion]
702. R03658_a: L-Lysine [apicoplast] + ATP [apicoplast] + tRNA(Lys) [apicoplast] <=> AMP [apicoplast] + L-Lysyl-tRNA [apicoplast] + Pyrophosphate [apicoplast]
703. R03658_c: ATP [cytosol] + L-Lysine [cytosol] + tRNA(Lys) [cytosol] <=> L-Lysyl-tRNA [cytosol] + Pyrophosphate [cytosol] + AMP [cytosol]
704. R03658_m: L-Lysine [mitochondrion] + ATP [mitochondrion] + tRNA(Lys) [mitochondrion] <=> Pyrophosphate [mitochondrion] + AMP [mitochondrion] + L-Lysyl-tRNA [mitochondrion]
705. R03659_a: tRNA(Met) [apicoplast] + ATP [apicoplast] + L-Methionine [apicoplast] <=> AMP [apicoplast] + Pyrophosphate [apicoplast] + L-Methionyl-tRNA [apicoplast]
706. R03659_c: ATP [cytosol] + L-Methionine [cytosol] + tRNA(Met) [cytosol] <=> Pyrophosphate [cytosol] + AMP [cytosol] + L-Methionyl-tRNA [cytosol]
707. R03659_m: L-Methionine [mitochondrion] + ATP [mitochondrion] + tRNA(Met) [mitochondrion] <=> Pyrophosphate [mitochondrion] + AMP [mitochondrion] + L-Methionyl-tRNA [mitochondrion]
708. R03660_a: tRNA(Phe) [apicoplast] + ATP [apicoplast] + L-Phenylalanine [apicoplast] <=> AMP [apicoplast] + Pyrophosphate [apicoplast] + L-Phenylalanyl-tRNA(Phe) [apicoplast]
709. R03660_c: L-Phenylalanine [cytosol] + ATP [cytosol] + tRNA(Phe) [cytosol] <=> Pyrophosphate [cytosol] + AMP [cytosol] + L-Phenylalanyl-tRNA(Phe) [cytosol]
710. R03660_m: L-Phenylalanine [mitochondrion] + ATP [mitochondrion] + tRNA(Phe) [mitochondrion] <=> Pyrophosphate [mitochondrion] + AMP [mitochondrion] + L-Phenylalanyl-tRNA(Phe) [mitochondrion]
711. R03661_a: L-Proline [apicoplast] + tRNA(Pro) [apicoplast] + ATP [apicoplast] <=> AMP [apicoplast] + L-Prolyl-tRNA(Pro) [apicoplast] + Pyrophosphate [apicoplast]
712. R03661_c: ATP [cytosol] + tRNA(Pro) [cytosol] + L-Proline [cytosol] <=> L-Prolyl-tRNA(Pro) [cytosol] + Pyrophosphate [cytosol] + AMP [cytosol]
713. R03661_m: ATP [mitochondrion] + tRNA(Pro) [mitochondrion] + L-Proline [mitochondrion] <=> Pyrophosphate [mitochondrion] + AMP [mitochondrion] + L-Prolyl-tRNA(Pro) [mitochondrion]
714. R03662_a: tRNA(Ser) [apicoplast] + L-Serine [apicoplast] + ATP [apicoplast] <=> AMP [apicoplast] + Pyrophosphate [apicoplast] + L-Seryl-tRNA(Ser) [apicoplast]
715. R03662_c: ATP [cytosol] + L-Serine [cytosol] + tRNA(Ser) [cytosol] <=> L-Seryl-tRNA(Ser) [cytosol] + Pyrophosphate [cytosol] + AMP [cytosol]
716. R03662_m: ATP [mitochondrion] + L-Serine [mitochondrion] + tRNA(Ser) [mitochondrion] <=> L-Seryl-tRNA(Ser) [mitochondrion] + Pyrophosphate [mitochondrion] + AMP [mitochondrion]
717. R03663_a: tRNA(Thr) [apicoplast] + L-Threonine [apicoplast] + ATP [apicoplast] <=> AMP [apicoplast] + L-Threonyl-tRNA(Thr) [apicoplast] + Pyrophosphate [apicoplast]
718. R03663_c: ATP [cytosol] + tRNA(Thr) [cytosol] + L-Threonine [cytosol] <=> Pyrophosphate [cytosol] + AMP [cytosol] + L-Threonyl-tRNA(Thr) [cytosol]
719. R03663_m: tRNA(Thr) [mitochondrion] + L-Threonine [mitochondrion] + ATP [mitochondrion] <=> Pyrophosphate [mitochondrion] + AMP [mitochondrion] + L-Threonyl-tRNA(Thr) [mitochondrion]
720. R03664_a: tRNA(Trp) [apicoplast] + ATP [apicoplast] + L-Tryptophan [apicoplast] <=> AMP [apicoplast] + Pyrophosphate [apicoplast] + L-Tryptophanyl-tRNA(Trp) [apicoplast]
721. R03664_c: L-Tryptophan [cytosol] + ATP [cytosol] + tRNA(Trp) [cytosol] <=> L-Tryptophanyl-tRNA(Trp) [cytosol] + Pyrophosphate [cytosol] + AMP [cytosol]
722. R03664_m: ATP [mitochondrion] + L-Tryptophan [mitochondrion] + tRNA(Trp) [mitochondrion] <=> Pyrophosphate [mitochondrion] + AMP [mitochondrion] + L-Tryptophanyl-tRNA(Trp) [mitochondrion]
723. R03665_a: L-Valine [apicoplast] + ATP [apicoplast] + tRNA(Val) [apicoplast] <=> AMP [apicoplast] + Pyrophosphate [apicoplast] + L-Valyl-tRNA(Val) [apicoplast]
724. R03665_c: tRNA(Val) [cytosol] + L-Valine [cytosol] + ATP [cytosol] <=> L-Valyl-tRNA(Val) [cytosol] + Pyrophosphate [cytosol] + AMP [cytosol]
725. R03665_m: tRNA(Val) [mitochondrion] + ATP [mitochondrion] + L-Valine [mitochondrion] <=> L-Valyl-tRNA(Val) [mitochondrion] + Pyrophosphate [mitochondrion] + AMP [mitochondrion]
726. R03719_c: Choloyl-CoA + Propanoyl-CoA [cytosol] <=> CoA [cytosol] + 3alpha,7alpha,12alpha-Trihydroxy-5beta-24-oxocholestanoyl-CoA [cytosol]
727. R03778_c: Acetyl-CoA [cytosol] + Octanoyl-CoA [cytosol] <=> 3-Oxodecanoyl-CoA + CoA [cytosol]
728. R03858_c: Acetyl-CoA [cytosol] + Lauroyl-CoA <=> CoA [cytosol] + 3-Oxotetradecanoyl-CoA
729. R03875_n: Protein lysine [nucleus] + S-Adenosyl-L-methionine [nucleus] <=> Protein N6-methyl-L-lysine + S-Adenosyl-L-homocysteine [nucleus]
730. R03876_a: Protein lysine [apicoplast] + ATP [apicoplast] + Ubiquitin [apicoplast] <=> AMP [apicoplast] + Protein N-ubiquityllysine [apicoplast] + Pyrophosphate [apicoplast]
731. R03876_c: ATP [cytosol] + Protein lysine [cytosol] + Ubiquitin [cytosol] <=> Protein N-ubiquityllysine [cytosol] + Pyrophosphate [cytosol] + AMP [cytosol]
732. R03905_a: ADP [apicoplast] + Orthophosphate [apicoplast] + L-Glutamate [apicoplast] + Glutaminyl-tRNA [apicoplast] <=> L-Glutamyl-tRNA(Gln) [apicoplast] + L-Glutamine [apicoplast] + ATP [apicoplast] + H2O [apicoplast]
733. R03919_a: Sinapyl alcohol [apicoplast] <=> Syringyl lignin [apicoplast]
734. R03919_m: Sinapyl alcohol [mitochondrion] <=> Syringyl lignin [mitochondrion]
735. R03938_n: Histone-L-lysine [nucleus] + S-Adenosyl-L-methionine [nucleus] <=> S-Adenosyl-L-homocysteine [nucleus] + Histone N6-methyl-L-lysine
736. R03943_a: N-Methyltyramine [apicoplast] + S-Adenosyl-L-methionine [apicoplast] <=> Hordenine [apicoplast] + S-Adenosyl-L-homocysteine [apicoplast]
737. R03943_m: S-Adenosyl-L-methionine [mitochondrion] + N-Methyltyramine [mitochondrion] <=> S-Adenosyl-L-homocysteine [mitochondrion] + Hordenine [mitochondrion]
738. R03955_a: Xanthurenic acid [apicoplast] <=> 8-Methoxykynurenate [apicoplast]
739. R03955_m: Xanthurenic acid [mitochondrion] <=> 8-Methoxykynurenate [mitochondrion]
740. R03991_c: Acetyl-CoA [cytosol] + Tetradecanoyl-CoA <=> 3-Oxopalmitoyl-CoA + CoA [cytosol]
741. R03992_c: Glycylpeptide + Tetradecanoyl-CoA <=> N-Tetradecanoylglycylpeptide + CoA [cytosol]
742. R04007_a: 4-Coumaryl alcohol [apicoplast] <=> p-Hydroxyphenyl lignin [apicoplast]
743. R04007_m: 4-Coumaryl alcohol [mitochondrion] <=> p-Hydroxyphenyl lignin [mitochondrion]
744. R04014_a: Dodecanoyl-[acyl-carrier protein] + H2O [apicoplast] <=> Dodecanoic acid [apicoplast] + Acyl-carrier protein [apicoplast]
745. R04097_m: Enzyme N6-(dihydrolipoyl)lysine [mitochondrion] + 3-Methylbutanoyl-CoA [mitochondrion] <=> CoA [mitochondrion] + [Dihydrolipoyllysine-residue (2-methylpropanoyl)transferase]S-(3-methylbutanoyl)dihydrolipoyllysine
746. R04125_c: Tetrahydrofolate [cytosol] + S-Aminomethyldihydrolipoylprotein [cytosol] <=> 5,10-Methylenetetrahydrofolate [cytosol] + Dihydrolipoylprotein [cytosol] + NH3 [cytosol]
747. R04125_m: S-Aminomethyldihydrolipoylprotein [mitochondrion] + Tetrahydrofolate [mitochondrion] <=> NH3 [mitochondrion] + Dihydrolipoylprotein [mitochondrion] + 5,10-Methylenetetrahydrofolate [mitochondrion]
748. R04216_a: Dolichyl diphosphooligosaccharide [apicoplast] + Protein asparagine [apicoplast] <=> Glycoprotein with the oligosaccharide chain attached by N-glycosyllinkage to protein L-asparagine [apicoplast] + Dolichyl diphosphate [apicoplast]
749. R04216_c: Dolichyl diphosphooligosaccharide [cytosol] + Protein asparagine [cytosol] <=> Dolichyl diphosphate [cytosol] + Glycoprotein with the oligosaccharide chain attached by N-glycosyllinkage to protein L-asparagine [cytosol]
750. R04216_er: Dolichyl diphosphooligosaccharide [endoplasmic_reticulum] + Protein asparagine [endoplasmic_reticulum] <=> Dolichyl diphosphate [endoplasmic_reticulum] + Glycoprotein with the oligosaccharide chain attached by N-glycosyllinkage to protein L-asparagine [endoplasmic_reticulum]
751. R04217_c: N2-Succinyl-L-ornithine + 2-Oxoglutarate [cytosol] <=> N-Succinyl-L-glutamate 5-semialdehyde + L-Glutamate [cytosol]
752. R04225_m: Enzyme N6-(lipoyl)lysine [mitochondrion] + (S)-3-Methyl-2-oxopentanoic acid [mitochondrion] <=> [Dihydrolipoyllysine-residue (2-methylpropanoyl)transferase]S-(2-methylbutanoyl)dihydrolipoyllysine + CO2 [mitochondrion]
753. R04230_c: ATP [cytosol] + L-Cysteine [cytosol] + D-4'-Phosphopantothenate <=> Pyrophosphate [cytosol] + AMP [cytosol] + (R)-4'-Phosphopantothenoyl-L-cysteine
754. R04231_c: CTP [cytosol] + L-Cysteine [cytosol] + D-4'-Phosphopantothenate <=> Pyrophosphate [cytosol] + (R)-4'-Phosphopantothenoyl-L-cysteine + CMP [cytosol]
755. R04247_c: CTP [cytosol] + (2-Aminoethyl)phosphonate <=> Pyrophosphate [cytosol] + CMP-2-aminoethylphosphonate [cytosol]
756. R04286_c: 2-Amino-4-hydroxy-6-(erythro-1,2,3-trihydroxypropyl)dihydropteridinetriphosphate <=> Triphosphate + 6-Pyruvoyltetrahydropterin
757. R04355_a: Malonyl-[acyl-carrier protein] [apicoplast] + Acetyl-[acyl-carrier protein] [apicoplast] <=> Acetoacetyl-[acp] [apicoplast] + CO2 [apicoplast] + Acyl-carrier protein [apicoplast]
758. R04385_a: Holo-[carboxylase] [apicoplast] + HCO3- [apicoplast] + ATP [apicoplast] <=> ADP [apicoplast] + Orthophosphate [apicoplast] + Carboxybiotin-carboxyl-carrier protein [apicoplast]
759. R04385_c: HCO3- [cytosol] + ATP [cytosol] + Holo-[carboxylase] [cytosol] <=> Carboxybiotin-carboxyl-carrier protein [cytosol] + Orthophosphate [cytosol] + ADP [cytosol]
760. R04386_a: Acetyl-CoA [apicoplast] + Carboxybiotin-carboxyl-carrier protein [apicoplast] <=> Holo-[carboxylase] [apicoplast] + Malonyl-CoA
761. R04428_a: (3R)-3-Hydroxybutanoyl-[acyl-carrier protein] [apicoplast] <=> But-2-enoyl-[acyl-carrier protein] [apicoplast] + H2O [apicoplast]
762. R04428_c: (3R)-3-Hydroxybutanoyl-[acyl-carrier protein] [cytosol] <=> But-2-enoyl-[acyl-carrier protein] [cytosol] + H2O [cytosol]
763. R04429_a: NAD+ [apicoplast] + Butyryl-[acp] <=> NADH [apicoplast] + H+ [apicoplast] + But-2-enoyl-[acyl-carrier protein] [apicoplast]
764. R04448_c: 5-(2-Hydroxyethyl)-4-methylthiazole [cytosol] + ATP [cytosol] <=> 4-Methyl-5-(2-phosphoethyl)-thiazole [cytosol] + ADP [cytosol]
765. R04448_m: 5-(2-Hydroxyethyl)-4-methylthiazole [mitochondrion] + ATP [mitochondrion] <=> 4-Methyl-5-(2-phosphoethyl)-thiazole [mitochondrion] + ADP [mitochondrion]
766. R04463_c: L-Glutamine [cytosol] + ATP [cytosol] + H2O [cytosol] + 5'-Phosphoribosyl-N-formylglycinamide <=> 2-(Formamido)-N1-(5'-phosphoribosyl)acetamidine + Orthophosphate [cytosol] + L-Glutamate [cytosol] + ADP [cytosol]
767. R04481_c: 2-(3-Carboxy-3-aminopropyl)-L-histidine + S-Adenosyl-L-methionine [cytosol] <=> S-Adenosyl-L-homocysteine [cytosol] + 2-[3-Carboxy-3-(methylammonio)propyl]-L-histidine
768. R04494_c: N-Acetyl-D-glucosaminyldiphosphodolichol + UDP-N-acetyl-D-glucosamine [cytosol] <=> UDP [cytosol] + N,N'-Diacetylchitobiosyldiphosphodolichol
769. R04496_a: Protein C-terminal S-farnesyl-L-cysteine [apicoplast] + S-Adenosyl-L-methionine [apicoplast] <=> Protein C-terminal S-farnesyl-L-cysteine methyl ester [apicoplast] + S-Adenosyl-L-homocysteine [apicoplast]
770. R04496_c: Protein C-terminal S-farnesyl-L-cysteine [cytosol] + S-Adenosyl-L-methionine [cytosol] <=> S-Adenosyl-L-homocysteine [cytosol] + Protein C-terminal S-farnesyl-L-cysteine methyl ester [cytosol]
771. R04502_c: N,N'-Diacetylchitobiosyldiphosphodolichol + GDP-mannose [cytosol] <=> GDP [cytosol] + beta-D-Mannosyldiacetylchitobiosyldiphosphodolichol
772. R04509_c: 4-Amino-2-methyl-5-phosphomethylpyrimidine + ATP [cytosol] <=> 2-Methyl-4-amino-5-hydroxymethylpyrimidine diphosphate + ADP [cytosol]
773. R04533_a: (3R)-3-Hydroxybutanoyl-[acyl-carrier protein] [apicoplast] + NADP+ [apicoplast] <=> Acetoacetyl-[acp] [apicoplast] + H+ [apicoplast] + NADPH [apicoplast]
774. R04534_a: (3R)-3-Hydroxydecanoyl-[acyl-carrier protein] [apicoplast] + NADP+ [apicoplast] <=> NADPH [apicoplast] + 3-Oxodecanoyl-[acp]
775. R04535_a: (3R)-3-Hydroxydecanoyl-[acyl-carrier protein] [apicoplast] <=> trans-Dec-2-enoyl-[acp] [apicoplast] + H2O [apicoplast]
776. R04535_c: (3R)-3-Hydroxydecanoyl-[acyl-carrier protein] [cytosol] <=> H2O [cytosol] + trans-Dec-2-enoyl-[acp] [cytosol]
777. R04536_a: (3R)-3-Hydroxyoctanoyl-[acyl-carrier protein] [apicoplast] + NADP+ [apicoplast] <=> H+ [apicoplast] + NADPH [apicoplast] + 3-Oxooctanoyl-[acp]
778. R04537_a: (3R)-3-Hydroxyoctanoyl-[acyl-carrier protein] [apicoplast] <=> trans-Oct-2-enoyl-[acp] [apicoplast] + H2O [apicoplast]
779. R04537_c: (3R)-3-Hydroxyoctanoyl-[acyl-carrier protein] [cytosol] <=> H2O [cytosol] + trans-Oct-2-enoyl-[acp] [cytosol]
780. R04543_a: (3R)-3-Hydroxypalmitoyl-[acyl-carrier protein] [apicoplast] + NADP+ [apicoplast] <=> H+ [apicoplast] + NADPH [apicoplast] + 3-Oxohexadecanoyl-[acp]
781. R04544_a: (3R)-3-Hydroxypalmitoyl-[acyl-carrier protein] [apicoplast] <=> trans-Hexadec-2-enoyl-[acp] [apicoplast] + H2O [apicoplast]
782. R04544_c: (3R)-3-Hydroxypalmitoyl-[acyl-carrier protein] [cytosol] <=> H2O [cytosol] + trans-Hexadec-2-enoyl-[acp] [cytosol]
783. R04546_c: Chenodeoxycholoyl-CoA + Propanoyl-CoA [cytosol] <=> 3alpha,7alpha-Dihydroxy-5beta-cholestanoyl-CoA + CoA [cytosol]
784. R04559_c: 1-(5'-Phosphoribosyl)-5-amino-4-(N-succinocarboxamide)-imidazole <=> 1-(5'-Phosphoribosyl)-5-amino-4-imidazolecarboxamide + Fumarate [cytosol]
785. R04566_a: NADP+ [apicoplast] + (3R)-3-Hydroxytetradecanoyl-[acyl-carrier protein] [apicoplast] <=> H+ [apicoplast] + 3-Oxotetradecanoyl-[acp] + NADPH [apicoplast]
786. R04568_a: (3R)-3-Hydroxytetradecanoyl-[acyl-carrier protein] [apicoplast] <=> trans-Tetradec-2-enoyl-[acp] [apicoplast] + H2O [apicoplast]
787. R04568_c: (3R)-3-Hydroxytetradecanoyl-[acyl-carrier protein] [cytosol] <=> H2O [cytosol] + trans-Tetradec-2-enoyl-[acp] [cytosol]
788. R04620_c: 3 H2O [cytosol] + 2-Amino-4-hydroxy-6-(erythro-1,2,3-trihydroxypropyl)dihydropteridinetriphosphate <=> 2-Amino-4-hydroxy-6-(D-erythro-1,2,3-trihydroxypropyl)-7,8-dihydropteridine + 3 Orthophosphate [cytosol]
789. R04621_c: 2-Amino-4-hydroxy-6-(D-erythro-1,2,3-trihydroxypropyl)-7,8-dihydropteridine + Orthophosphate [cytosol] <=> Dihydroneopterin phosphate + H2O [cytosol]
790. R04638_c: H2O [cytosol] + 2-Amino-4-hydroxy-6-(erythro-1,2,3-trihydroxypropyl)dihydropteridinetriphosphate <=> Pyrophosphate [cytosol] + Dihydroneopterin phosphate
791. R04639_c: H2O [cytosol] + 2-Amino-4-hydroxy-6-(erythro-1,2,3-trihydroxypropyl)dihydropteridinetriphosphate <=> 2,5-Diamino-6-(5'-triphosphoryl-3',4'-trihydroxy-2'-oxopentyl)-amino-4-oxopyrimidine
792. R04724_a: Dodecanoyl-[acyl-carrier protein] + NAD+ [apicoplast] <=> NADH [apicoplast] + H+ [apicoplast] + trans-Dodec-2-enoyl-[acp] [apicoplast]
793. R04726_a: Malonyl-[acyl-carrier protein] [apicoplast] + Dodecanoyl-[acyl-carrier protein] <=> 3-Oxotetradecanoyl-[acp] + CO2 [apicoplast] + Acyl-carrier protein [apicoplast]
794. R04742_c: Acetyl-CoA [cytosol] + Decanoyl-CoA <=> 3-Oxododecanoyl-CoA + CoA [cytosol]
795. R04747_c: Acetyl-CoA [cytosol] + Hexanoyl-CoA <=> CoA [cytosol] + 3-Oxooctanoyl-CoA
796. R04764_a: S-Adenosyl-L-methionine [apicoplast] + 2-Hydroxyestradiol-17beta [apicoplast] <=> 2-Methoxyestradiol-17beta [apicoplast] + S-Adenosyl-L-homocysteine [apicoplast]
797. R04764_m: 2-Hydroxyestradiol-17beta [mitochondrion] + S-Adenosyl-L-methionine [mitochondrion] <=> S-Adenosyl-L-homocysteine [mitochondrion] + 2-Methoxyestradiol-17beta [mitochondrion]
798. R04771_c: ATP [cytosol] + H2O [cytosol] + Selenomethionine [cytosol] <=> Pyrophosphate [cytosol] + Se-Adenosylselenomethionine + Orthophosphate [cytosol]
799. R04773_a: tRNA(Met) [apicoplast] + ATP [apicoplast] + Selenomethionine [apicoplast] <=> AMP [apicoplast] + Pyrophosphate [apicoplast] + Selenomethionyl-tRNA(Met) [apicoplast]
800. R04773_c: ATP [cytosol] + tRNA(Met) [cytosol] + Selenomethionine [cytosol] <=> Selenomethionyl-tRNA(Met) [cytosol] + Pyrophosphate [cytosol] + AMP [cytosol]
801. R04777_a: Glycine [apicoplast] + 4-Hydroxyphenylacetyl-CoA <=> CoA [apicoplast] + 4-Hydroxyphenylacetylglycine
802. R04810_a: NAD+ [apicoplast] + 3alpha,7alpha,24-Trihydroxy-5beta-cholestanoyl-CoA <=> NADH [apicoplast] + H+ [apicoplast] + 3alpha,7alpha-Dihydroxy-5beta-24-oxocholestanoyl-CoA [apicoplast]
803. R04811_c: Chenodeoxyglycocholoyl-CoA + Propanoyl-CoA [cytosol] <=> CoA [cytosol] + 3alpha,7alpha-Dihydroxy-5beta-24-oxocholestanoyl-CoA [cytosol]
804. R04812_a: NAD+ [apicoplast] + 3alpha,7alpha,12alpha,24-Tetrahydroxy-5beta-cholestanoyl-CoA <=> NADH [apicoplast] + 3alpha,7alpha,12alpha-Trihydroxy-5beta-24-oxocholestanoyl-CoA [apicoplast] + H+ [apicoplast]
805. R04861_c: 3-Sulfinylpyruvate <=> Pyruvate [cytosol] + Sulfur dioxide
806. R04866_n: Protein N6-methyl-L-lysine + S-Adenosyl-L-methionine [nucleus] <=> Protein N6,N6-dimethyl-L-lysine + S-Adenosyl-L-homocysteine [nucleus]